RHEA:53004: 2-hydroxy-17beta-estradiol + UDP-alpha-D-glucuronate = 2-hydroxy-17beta-estradiol 3-O-(beta-D-glucuronate) + UDP + H(+)

Left side:
- 2-hydroxy-17beta-estradiol [2-hydroxy-17β-estradiol]: CHEBI:28744; formula C18H24O3, charge 0; SMILES C[C@]12CC[C@@H]3c4cc(O)c(O)cc4CC[C@H]3[C@@H]1CC[C@@H]2O
- UDP-alpha-D-glucuronate [UDP-α-D-glucuronate(3−)]: CHEBI:58052; formula C15H19N2O18P2, charge -3; SMILES O=C([O-])[C@H]1O[C@H](OP(=O)([O-])OP(=O)([O-])OC[C@H]2O[C@@H](n3ccc(=O)[nH]c3=O)[C@H](O)[C@@H]2O)[C@H](O)[C@@H](O)[C@@H]1O
Right side:
- 2-hydroxy-17beta-estradiol 3-O-(beta-D-glucuronate) [2-hydroxy-17β-estradiol 3-O-(β-D-glucuronide)(1−)]: CHEBI:136931; formula C24H31O9, charge -1; SMILES C[C@]12CC[C@@H]3c4cc(O)c(O[C@@H]5O[C@H](C(=O)[O-])[C@@H](O)[C@H](O)[C@H]5O)cc4CC[C@H]3[C@@H]1CC[C@@H]2O
- UDP [UDP(3−)]: CHEBI:58223; formula C9H11N2O12P2, charge -3; SMILES O=c1ccn([C@@H]2O[C@H](COP(=O)([O-])OP(=O)([O-])[O-])[C@@H](O)[C@H]2O)c(=O)[nH]1
- H(+) [hydron]: CHEBI:15378; formula H, charge 1; SMILES [H+]
Reaction SMILES (left to right): [H][C@@]12CCC3=C(C=C(O)C(O)=C3)[C@@]1([H])CC[C@]1(C)[C@@H](O)CC[C@@]21[H].O=C1C=CN([C@@H]2O[C@H](COP(=O)([O-])OP(=O)([O-])O[C@H]3O[C@H](C(=O)[O-])[C@@H](O)[C@H](O)[C@H]3O)[C@@H](O)[C@H]2O)C(=O)N1>>[H][C@@]12CCC3=C(C=C(O)C(O[C@@H]4O[C@H](C(=O)[O-])[C@@H](O)[C@H](O)[C@H]4O)=C3)[C@@]1([H])CC[C@]1(C)[C@@H](O)CC[C@@]21[H].O=C1C=CN([C@@H]2O[C@H](COP(=O)([O-])OP(=O)([O-])[O-])[C@@H](O)[C@H]2O)C(=O)N1.[H+]
Status: approved, chemically balanced.
Gene Ontology function: GO:0015020 glucuronosyltransferase activity
Specific form of: alcohol glucuronate acceptor + UDP-alpha-D-glucuronate = a beta-D-glucuronoside + UDP + H(+) (RHEA:63692)

Enzymes curated in Swiss-Prot (9 proteins, 3 organisms):
- Homo sapiens (Human): UGT1A9, UDP-glucuronosyltransferase 1A9 (O60656; physiological direction left-to-right; experimental; PMID:15472229); UGT2B7, UDP-glucuronosyltransferase 2B7 (P16662; physiological direction left-to-right; experimental; PMID:15472229); UGT1A1, UDP-glucuronosyltransferase 1A1 (P22309; physiological direction left-to-right; experimental; PMID:15472229); UGT1A8, UDP-glucuronosyltransferase 1A8 (Q9HAW9; physiological direction left-to-right; experimental; PMID:15472229)
- Mus musculus (Mouse): Ugt1a9, UDP-glucuronosyltransferase 1A9 (Q62452; physiological direction left-to-right; by similarity); Ugt1a1, UDP-glucuronosyltransferase 1A1 (Q63886; physiological direction left-to-right; by similarity)
- Rattus norvegicus (Rat): Ugt2b7, UDP-glucuronosyltransferase 2B7 (Q62789; physiological direction left-to-right; by similarity); Ugt1a1, UDP-glucuronosyltransferase 1A1 (Q64550; physiological direction left-to-right; by similarity); Ugt1a8, UDP-glucuronosyltransferase 1A8 (Q64634; physiological direction left-to-right; by similarity)

Literature: PMID:15472229
